MNXR163069: Metabolism (Formation/Degradation) of TrpHisMet

Reaction: L-histidine + L-methionine + L-tryptophan = Tryptophanyl-Histidyl-Methionine + 2 H2O
Mass and charge balanced.
Compounds:
- L-histidine (MNXM1107769; chebi:57595), C6H9N3O2, charge 0, SMILES [NH3+][C@@H](CC1=CNC=N1)C(=O)[O-]
- L-methionine (MNXM738804; chebi:57844), C5H11NO2S, charge 0, SMILES CSCC[C@H]([NH3+])C(=O)[O-]
- L-tryptophan (MNXM741553; chebi:57912), C11H12N2O2, charge 0, SMILES [NH3+][C@@H](CC1=CNC2=C1C=CC=C2)C(=O)[O-]
- Tryptophanyl-Histidyl-Methionine (MNXM744937; biggM:trphismet), C22H28N6O4S, charge 0, SMILES CSCC[C@@H](NC(=O)[C@H](CC1=CNC=N1)NC(=O)[C@H](N)CC1=CNC2=C1C=CC=C2)C(=O)O
- H2O (WATER; mnx:WATER), H2O, charge 0, SMILES [H]O[H]

The same reaction in each source database:
- BiGG TRPHISMETr (Metabolism (Formation/Degradation) of TrpHisMet): L-Histidine + L-Methionine + L-Tryptophan = 2 H2O H2O + Tryptophanyl-Histidyl-Methionine
